Curated chemical-gene interactions, Comparative Toxicogenomics Database
Organism: Homo sapiens

The compound results in increased expression of mRNA:
- GPX1 (PMID 26607004)

Effects on cell and tissue processes:
- 1,2-Dihydroxybenzene-3,5-Disulfonic Acid Disodium Salt inhibits the reaction [the compound results in decreased cellular response to hydroperoxide], in Lung, Epithelial Cells, Cell Line, Tumor (PMID 26607004)
- 1,2-Dihydroxybenzene-3,5-Disulfonic Acid Disodium Salt inhibits the reaction [the compound results in decreased cellular response to hydroperoxide], in Hep G2 Cells (PMID 26607004)
- 1,2-Dihydroxybenzene-3,5-Disulfonic Acid Disodium Salt inhibits the reaction [[the compound results in decreased cellular response to hydroperoxide] which results in increased abundance of Peroxides], in Lung, Epithelial Cells, Cell Line, Tumor (PMID 26607004)
- 1,2-Dihydroxybenzene-3,5-Disulfonic Acid Disodium Salt inhibits the reaction [[the compound results in decreased cellular response to hydroperoxide] which results in increased abundance of Peroxides], in Hep G2 Cells (PMID 26607004)
- the compound results in decreased cellular response to hydroperoxide, in Lung, Epithelial Cells, Cell Line, Tumor (PMID 26607004)
- the compound results in decreased cellular response to hydroperoxide, in Hep G2 Cells (PMID 26607004)
- [the compound results in decreased cellular response to hydroperoxide] which results in increased abundance of Peroxides, in Lung, Epithelial Cells, Cell Line, Tumor (PMID 26607004)
- [the compound results in decreased cellular response to hydroperoxide] which results in increased abundance of Peroxides, in Hep G2 Cells (PMID 26607004)
- 1,2-Dihydroxybenzene-3,5-Disulfonic Acid Disodium Salt inhibits the reaction [the compound results in increased glutathione metabolic process], in Lung, Epithelial Cells, Cell Line, Tumor (PMID 26607004)
- 1,2-Dihydroxybenzene-3,5-Disulfonic Acid Disodium Salt inhibits the reaction [the compound results in increased glutathione metabolic process], in Hep G2 Cells (PMID 26607004)
- 1,2-Dihydroxybenzene-3,5-Disulfonic Acid Disodium Salt inhibits the reaction [[the compound results in increased glutathione metabolic process] which results in decreased abundance of Glutathione], in Lung, Epithelial Cells, Cell Line, Tumor (PMID 26607004)
- 1,2-Dihydroxybenzene-3,5-Disulfonic Acid Disodium Salt inhibits the reaction [[the compound results in increased glutathione metabolic process] which results in decreased abundance of Glutathione], in Hep G2 Cells (PMID 26607004)
- 1,2-Dihydroxybenzene-3,5-Disulfonic Acid Disodium Salt inhibits the reaction [[the compound results in increased glutathione metabolic process] which results in increased abundance of Glutathione Disulfide], in Lung, Epithelial Cells, Cell Line, Tumor (PMID 26607004)
- 1,2-Dihydroxybenzene-3,5-Disulfonic Acid Disodium Salt inhibits the reaction [[the compound results in increased glutathione metabolic process] which results in increased abundance of Glutathione Disulfide], in Hep G2 Cells (PMID 26607004)
- the compound results in increased glutathione metabolic process, in Lung, Epithelial Cells, Cell Line, Tumor (PMID 26607004)
- the compound results in increased glutathione metabolic process, in Hep G2 Cells (PMID 26607004)
- [the compound results in increased glutathione metabolic process] which results in decreased abundance of Glutathione, in Lung, Epithelial Cells, Cell Line, Tumor (PMID 26607004)
- [the compound results in increased glutathione metabolic process] which results in decreased abundance of Glutathione, in Hep G2 Cells (PMID 26607004)
- [the compound results in increased glutathione metabolic process] which results in increased abundance of Glutathione Disulfide, in Lung, Epithelial Cells, Cell Line, Tumor (PMID 26607004)
- [the compound results in increased glutathione metabolic process] which results in increased abundance of Glutathione Disulfide, in Hep G2 Cells (PMID 26607004)
- 1,2-Dihydroxybenzene-3,5-Disulfonic Acid Disodium Salt inhibits the reaction [the compound results in increased positive regulation of cell death], in Lung, Epithelial Cells, Cell Line, Tumor (PMID 26607004)
- 1,2-Dihydroxybenzene-3,5-Disulfonic Acid Disodium Salt inhibits the reaction [the compound results in increased positive regulation of cell death], in Hep G2 Cells (PMID 26607004)
- the compound results in increased positive regulation of cell death, in Lung, Epithelial Cells, Cell Line, Tumor (PMID 26607004)
- the compound results in increased positive regulation of cell death, in Hep G2 Cells (PMID 26607004)
- 1,2-Dihydroxybenzene-3,5-Disulfonic Acid Disodium Salt inhibits the reaction [the compound results in increased positive regulation of reactive oxygen species biosynthetic process], in Lung, Epithelial Cells, Cell Line, Tumor (PMID 26607004)
- 1,2-Dihydroxybenzene-3,5-Disulfonic Acid Disodium Salt inhibits the reaction [the compound results in increased positive regulation of reactive oxygen species biosynthetic process], in Hep G2 Cells (PMID 26607004)
- the compound results in increased positive regulation of reactive oxygen species biosynthetic process, in Lung, Epithelial Cells, Cell Line, Tumor (PMID 26607004)
- the compound results in increased positive regulation of reactive oxygen species biosynthetic process, in Hep G2 Cells (PMID 26607004)
- 1,2-Dihydroxybenzene-3,5-Disulfonic Acid Disodium Salt inhibits the reaction [the compound results in increased reactive nitrogen species metabolic process], in Lung, Epithelial Cells, Cell Line, Tumor (PMID 26607004)
- 1,2-Dihydroxybenzene-3,5-Disulfonic Acid Disodium Salt inhibits the reaction [the compound results in increased reactive nitrogen species metabolic process], in Hep G2 Cells (PMID 26607004)
- the compound results in increased reactive nitrogen species metabolic process, in Lung, Epithelial Cells, Cell Line, Tumor (PMID 26607004)
- the compound results in increased reactive nitrogen species metabolic process, in Hep G2 Cells (PMID 26607004)
- 1,2-Dihydroxybenzene-3,5-Disulfonic Acid Disodium Salt inhibits the reaction [the compound affects regulation of cellular response to oxidative stress], in Lung, Epithelial Cells, Cell Line, Tumor (PMID 26607004)
- 1,2-Dihydroxybenzene-3,5-Disulfonic Acid Disodium Salt inhibits the reaction [the compound affects regulation of cellular response to oxidative stress], in Hep G2 Cells (PMID 26607004)
- 1,2-Dihydroxybenzene-3,5-Disulfonic Acid Disodium Salt inhibits the reaction [[the compound affects regulation of cellular response to oxidative stress] which results in decreased abundance of Antioxidants], in Lung, Epithelial Cells, Cell Line, Tumor (PMID 26607004)
- 1,2-Dihydroxybenzene-3,5-Disulfonic Acid Disodium Salt inhibits the reaction [[the compound affects regulation of cellular response to oxidative stress] which results in decreased abundance of Antioxidants], in Hep G2 Cells (PMID 26607004)
- 1,2-Dihydroxybenzene-3,5-Disulfonic Acid Disodium Salt inhibits the reaction [[the compound affects regulation of cellular response to oxidative stress] which results in decreased abundance of Sulfhydryl Compounds], in Lung, Epithelial Cells, Cell Line, Tumor (PMID 26607004)
- 1,2-Dihydroxybenzene-3,5-Disulfonic Acid Disodium Salt inhibits the reaction [[the compound affects regulation of cellular response to oxidative stress] which results in decreased abundance of Sulfhydryl Compounds], in Hep G2 Cells (PMID 26607004)
- the compound affects regulation of cellular response to oxidative stress, in Lung, Epithelial Cells, Cell Line, Tumor (PMID 26607004)
- the compound affects regulation of cellular response to oxidative stress, in Hep G2 Cells (PMID 26607004)
- [the compound affects regulation of cellular response to oxidative stress] which results in decreased abundance of Antioxidants, in Lung, Epithelial Cells, Cell Line, Tumor (PMID 26607004)
- [the compound affects regulation of cellular response to oxidative stress] which results in decreased abundance of Antioxidants, in Hep G2 Cells (PMID 26607004)
- [the compound affects regulation of cellular response to oxidative stress] which results in decreased abundance of Sulfhydryl Compounds, in Lung, Epithelial Cells, Cell Line, Tumor (PMID 26607004)
- [the compound affects regulation of cellular response to oxidative stress] which results in decreased abundance of Sulfhydryl Compounds, in Hep G2 Cells (PMID 26607004)

Compound: doxorubicin-transferrin conjugate (MeSH C000599870)
